ZNF8-DT (Homo sapiens): relations recorded in Comparative Toxicogenomics Database

ZNF8-DT is affected by acrylamide [PMID 32763439].